MNXR106190: Resistance-Nodulation-Cell Division (RND)

Reaction: hydrogencarbonate [side 1] + prostaglandin F2alpha [side 2] + Glutathionyl-leuc4 [side 1] = hydrogencarbonate [side 2] + prostaglandin F2alpha [side 1] + Glutathionyl-leuc4 [side 2]
Mass and charge balanced. Transport between compartments.
EC numbers: 2.A.60.1.5

The same reaction in each source database:
- BiGG r2293 (Resistance-Nodulation-Cell Division (RND)): Bicarbonate [extracellular] + Prostaglandin F2alpha [cytosol] + Glutathionyl-leuc4 [extracellular] = Bicarbonate [cytosol] + Prostaglandin F2alpha [extracellular] + Glutathionyl-leuc4 [cytosol]
